2-carboxy-1,4-naphthoquinol biosynthesis

Organism: Arabidopsis thaliana
Source: AraCyc PMN 17

Reactions in order:
1. chorismate <=> isochorismate (EC 5.4.4.2; ISOCHORSYN-RXN)
   enzyme: isochorismate synthase, encoded by ICS1 (AT1G74710), ICS2 (AT1G18870)
2. H+ + isochorismate + 2-oxoglutarate => (1R,2S,5S,6S)-2-succinyl-5-enolpyruvyl-6-hydroxycyclohex-3-ene-1-carboxylate + CO2 (EC 2.2.1.9; 2.5.1.64-RXN)
   enzyme: 2-succinyl-6-hydroxy-2,4-cyclohexadiene-1-carboxylate synthase, encoded by AT1G68890; evidence: PMID 16617180, 11153266, 15808744. Note: PHYLLO is a multifunctional enzyme that appears to be derived from the fusion of 4 eubacterial genes, menF, menH, menD, and menC. Based on analyses of several mutants in this gene, PHYLLO clearly plays a role in phylloquinol (vitamin K1) biosynthesis upstream of ABC4, but its exact enzymatic activities have not yet been experimentally confirmed [PMID 16617180]. The portion of the protein corresponding to the bacterial menF enzyme is lacking part of the expected C-terminal portion of the enzyme, and the 5.4.4.2/ isochorismate synthase activity associated with this enzyme in bacteria appears to be carried out, instead by the ICS1 and ICS2 enzymes of Arabidopsis [PMID 16617180]. The menD (2.2.1.9 / 2-succinyl-5-enolpyruvyl-6-hydroxy-3-cyclohexene-1-carboxylic-acid synthase) and menC in KB METABASE 4.2.1.113 / o-succinylbenzoic acid synthase) activities are expected to be intact and to enable PHYLLO to perform both of these reactions [PMID 16617180]. The enzymatic function of the menH portion of the enzyme remains most unclear, in part, due to changing activities attributed to the E.coli protein over time. At the time when PHYLLO was initially characterized, menH was originally believed to have activity late in the pathway as a DHNA-CoA thioesterase [PMID 11153266], however, later analyses revealed that the E.coli purified enzyme is not a functional thiolase, but actually carries out the earlier 4.2.99.20 reaction [PMID 18284213, 19545176]. However, to further complicate matters, there is one report that purified menH from E.coli also has palmityl-CoA esterase activity [PMID 15808744]. None of these activities have been directly tests in PHYLLO. Nevertheless, there is evidence that Arabidopsis has two other enzymes (DHNAT1 and DHNAT2) which do act as functional DHNA-CoA thioesterases. Morevoer, this activity appears to localize to the peroxisomes whereas a fluorescently-tagged PHYLLO protein is found in the chloroplast [PMID 22372525, 16617180]. This suggests that PHYLLO is not catalzying 3.1.2.28 in vivo, but no enzymatic activity has been experimentally associated with the menH C-terminal portion of the protein to date [PMID 16617180].
3. (1R,2S,5S,6S)-2-succinyl-5-enolpyruvyl-6-hydroxycyclohex-3-ene-1-carboxylate => (1R,6R)-6-hydroxy-2-succinylcyclohexa-2,4-diene-1-carboxylate + pyruvate (EC 4.2.99.20; RXN-9310)
   no enzyme is linked to this step in the database
4. (1R,6R)-6-hydroxy-2-succinylcyclohexa-2,4-diene-1-carboxylate => 2-succinylbenzoate + H2O (EC 4.2.1.113; O-SUCCINYLBENZOATE-COA-SYN-RXN)
   enzyme: o-succinylbenzoate synthase, encoded by AT1G68890; evidence: PMID 16617180, 11153266, 15808744. Note: PHYLLO is a multifunctional enzyme that appears to be derived from the fusion of 4 eubacterial genes, menF, menH, menD, and menC. Based on analyses of several mutants in this gene, PHYLLO clearly plays a role in phylloquinol (vitamin K1) biosynthesis upstream of ABC4, but its exact enzymatic activities have not yet been experimentally confirmed [PMID 16617180]. The portion of the protein corresponding to the bacterial menF enzyme is lacking part of the expected C-terminal portion of the enzyme, and the 5.4.4.2/ isochorismate synthase activity associated with this enzyme in bacteria appears to be carried out, instead by the ICS1 and ICS2 enzymes of Arabidopsis [PMID 16617180]. The menD (2.2.1.9 / 2-succinyl-5-enolpyruvyl-6-hydroxy-3-cyclohexene-1-carboxylic-acid synthase) and menC in KB METABASE 4.2.1.113 / o-succinylbenzoic acid synthase) activities are expected to be intact and to enable PHYLLO to perform both of these reactions [PMID 16617180]. The enzymatic function of the menH portion of the enzyme remains most unclear, in part, due to changing activities attributed to the E.coli protein over time. At the time when PHYLLO was initially characterized, menH was originally believed to have activity late in the pathway as a DHNA-CoA thioesterase [PMID 11153266], however, later analyses revealed that the E.coli purified enzyme is not a functional thiolase, but actually carries out the earlier 4.2.99.20 reaction [PMID 18284213, 19545176]. However, to further complicate matters, there is one report that purified menH from E.coli also has palmityl-CoA esterase activity [PMID 15808744]. None of these activities have been directly tests in PHYLLO. Nevertheless, there is evidence that Arabidopsis has two other enzymes (DHNAT1 and DHNAT2) which do act as functional DHNA-CoA thioesterases. Morevoer, this activity appears to localize to the peroxisomes whereas a fluorescently-tagged PHYLLO protein is found in the chloroplast [PMID 22372525, 16617180]. This suggests that PHYLLO is not catalzying 3.1.2.28 in vivo, but no enzymatic activity has been experimentally associated with the menH C-terminal portion of the protein to date [PMID 16617180].
5. 2-succinylbenzoate + coenzyme A + ATP => 4-(2'-carboxyphenyl)-4-oxobutyryl-CoA + AMP + pyrophosphate (EC 6.2.1.26; O-SUCCINYLBENZOATE-COA-LIG-RXN)
   enzyme: o-succinylbenzoate-CoA ligase, encoded by AT1G30520
6. H+ + 4-(2'-carboxyphenyl)-4-oxobutyryl-CoA => 1,4-dihydroxy-2-naphthoyl-CoA + H2O (EC 4.1.3.36; NAPHTHOATE-SYN-RXN)
   enzyme: 1,4-dihydroxy-2-naphthoyl-CoA synthase, encoded by AT1G60550
7. 1,4-dihydroxy-2-naphthoyl-CoA + H2O => H+ + 1,4-dihydroxy-2-naphthoate + coenzyme A (EC 3.1.2.28; RXN-9311)
   enzyme: 1,4-dihydroxy-2-naphthoyl-CoA hydrolase, encoded by AT3G61200
   enzyme: 1,4-dihydroxy-2-naphthoyl-CoA thioesterase, encoded by DHNAT1 (AT1G48320); located in peroxisome. Note: DHNAT1 has DHNA-CoA thioesterase activity based on in vitro assays using recombinant enzymes, as well as by its ability to complement a Synechocystis strain Δslr0204 that lacks this activity. In addition, a knockdown dhnat-1 mutant has reduced DHNA-CoA thioesterase activity as well as lower levels of phylloquinone [PMID 22372525]. This enzyme has a notable preference for DHNA-CoA in the in vitro assays and has no, or only trace activity when tested against benzoyl-CoA, phenylacetyl-CoA, succinyl-CoA, and palmitoyl-CoA[PMID 22372525]. DHNAT1 has a peroxisomal targeting signal and appears to be a peroxisomal enzyme in vivo [PMID 22372525, 19329564, 15333753, 15208424]. Interestingly, the experimentally characterized DHNA-CoA thioesterase Slr0204 found in the cyanobacterial speciesSynechocystis sp. PCC 6803, does not appear to be evolutionarily related to the DHNAT enzymes from Arabidopsis. In fact, further analysis reveals that the Arabidopsis enzymes bear more similarity to proteins involved in menaquinone biosynthesis in the eubacterial order Lactobacillales. Therefore, while the Arabidopsis enzymes appear to be part of the TE11/4HBT-II-type subfamily of CoA-thioesterases, their cyanobacterial counterparts belong to their own TE12/Slr0204-type subfamily [PMID 22372525, 15307895].
   enzyme: 1,4-dihydroxy-2-naphthoyl-CoA thiolesterase, encoded by AT1G68890; evidence: PMID 16617180, 11153266, 15808744. Note: PHYLLO is a multifunctional enzyme that appears to be derived from the fusion of 4 eubacterial genes, menF, menH, menD, and menC. Based on analyses of several mutants in this gene, PHYLLO clearly plays a role in phylloquinol (vitamin K1) biosynthesis upstream of ABC4, but its exact enzymatic activities have not yet been experimentally confirmed [PMID 16617180]. The portion of the protein corresponding to the bacterial menF enzyme is lacking part of the expected C-terminal portion of the enzyme, and the 5.4.4.2/ isochorismate synthase activity associated with this enzyme in bacteria appears to be carried out, instead by the ICS1 and ICS2 enzymes of Arabidopsis [PMID 16617180]. The menD (2.2.1.9 / 2-succinyl-5-enolpyruvyl-6-hydroxy-3-cyclohexene-1-carboxylic-acid synthase) and menC in KB METABASE 4.2.1.113 / o-succinylbenzoic acid synthase) activities are expected to be intact and to enable PHYLLO to perform both of these reactions [PMID 16617180]. The enzymatic function of the menH portion of the enzyme remains most unclear, in part, due to changing activities attributed to the E.coli protein over time. At the time when PHYLLO was initially characterized, menH was originally believed to have activity late in the pathway as a DHNA-CoA thioesterase [PMID 11153266], however, later analyses revealed that the E.coli purified enzyme is not a functional thiolase, but actually carries out the earlier 4.2.99.20 reaction [PMID 18284213, 19545176]. However, to further complicate matters, there is one report that purified menH from E.coli also has palmityl-CoA esterase activity [PMID 15808744]. None of these activities have been directly tests in PHYLLO. Nevertheless, there is evidence that Arabidopsis has two other enzymes (DHNAT1 and DHNAT2) which do act as functional DHNA-CoA thioesterases. Morevoer, this activity appears to localize to the peroxisomes whereas a fluorescently-tagged PHYLLO protein is found in the chloroplast [PMID 22372525, 16617180]. This suggests that PHYLLO is not catalzying 3.1.2.28 in vivo, but no enzymatic activity has been experimentally associated with the menH C-terminal portion of the protein to date [PMID 16617180].
   enzyme: 1,4-dihydroxy-2-naphthoyl-CoA thioesterase, encoded by DHNAT2 (AT5G48950); located in peroxisome. Note: DHNAT2 has DHNA-CoA thioesterase activity based on in vitro assays using recombinant enzymes, as well as by its ability to complement a Synechocystis strain Δslr0204 that lacks this activity. In addition, a knockdown dhnat-2 mutant has reduced DHNA-CoA thioesterase activity as well as lower levels of phylloquinone [PMID 22372525]. This enzyme has a notable preference for DHNA-CoA in the in vitro assays. It shows some activity against benzoyl-CoA, but it is an order of magnitude lower than its activity against DHNA-CoA. Recombinant DHNAT2 also has no, or only trace activity when tested against, phenylacetyl-CoA, succinyl-CoA, and palmitoyl-CoA[PMID 22372525]. DHNAT2 has a peroxisomal targeting signal and a DHNAT2:GFP fusion protein appears to be a peroxisomal enzyme in vivo [PMID 22372525, 19329564, 15333753, 15208424]. Interestingly, the experimentally characterized DHNA-CoA thioesterase Slr0204 found in the cyanobacterial species Synechocystis sp. PCC 6803, does not appear to be evolutionarily related to the DHNAT enzymes from Arabidopsis. In fact, further analysis reveals that the Arabidopsis enzymes bear more similarity to proteins involved in menaquinone biosynthesis in the eubacterial order Lactobacillales. Therefore, while the Arabidopsis enzymes appear to be part of the TE11/4HBT-II-type subfamily of CoA-thioesterases, their cyanobacterial counterparts belong to their own TE12/Slr0204-type subfamily [PMID 22372525, 15307895].

Genes (8): EDS16, ICS2, PHYLLO, AAE14, ECHID, AT3G61200, DHNAT1, DHNAT2

Identifier: PWY-5837
Pathway class: 1,4-Dihydroxy-2-Naphthoate Biosynthesis
Linked pathways: 1,4-dihydroxy-2-naphthoate -> phylloquinol biosynthesis
References: PMID 7262311, 35901288, 23564174

Summary:
Supporting evidence for this pathway in Arabidopsis thaliana col: This pathway is on the list of Ubiquitous Plant Pathways (UPP) that was generated for the COMET project, which includes pathways that are thought to be present in all or most land plants. All UPP pathways are automatically imported into databases regardless of Pathologic predictions. Summary from MetaCyc: General Background 1,4-dihydroxy-2-naphthoate is a branch point metabolite leading to the biosynthesis of menaquinone (vitamin K2, in bacteria), phylloquinone (vitamin K1 in plants), and many plant pigments, including some two-ring naphthoquinones (such as lawsone and juglone) and the three-ring anthraquinones (such as alizarin and munjistin). These pigments are mostly found in Rubiaceae, where at least some of them are phytoalexins involved in plant defense. Many of these pigments were used as dyes since the early human history. The benzenoid ring (or A ring) of 1,4-dihydroxy-2-naphthoate is derived from chorismate, derived via the shikimate pathway. The quinone ring (or B ring) is formed by addition of 2-oxoglutarate. About This Pathway The first step of the pathway, conversion of chorismate to isochorismate, is catalyzed by EC 5.4.4.2 (MenF). Addition of the succinic semialdehyde moiety of 2-oxoglutarate to isochorismate, catalyzed by EC 2.2.1.9 (MenD), results in the formation of the unstable compound SEPHCHC. A pyruvoyl group is subsequently eliminated by EC 4.2.99.20 (MenH), resulting in the prearomatic compound SHCHC. It has been shown that SEPHCHC also undergoes a spontaneous isomerization to iso-SEPHCHC, though it is still not known whether this isomer is also an acceptable substrate for MenH [PMID 35901288]. Dehydration of SEPHCHC by EC 4.2.1.113 (MenC) results in the benzenoid aromatic compound 2-succinylbenzoate. In a reaction that requires ATP hydrolysis, EC 6.2.1.26 (MenE) generates 4-(2'-carboxyphenyl)-4-oxobutyryl-CoA. A dehydration reaction catalyzed by EC 4.1.3.36 (MenB) results in the formation of 1,4-dihydroxy-2-naphthoyl-CoA (DHNA-CoA). The final reaction, hydrolysis of DHNA-CoA to form 1,4-dihydroxy-2-naphthoate, is catalyzed by EC 3.1.2.28 (MenI) [PMID 23564174].
